Schematic diagram of Chinese medicines direct and indirect regulating NFKB pathway in UC treatment
Targeting NF-κB pathway for treating ulcerative colitis: comprehensive regulatory characteristics of Chinese medicines. Peng-De Lu, et al. Chin Med. 2020;15:15. PMC7011253, F1

The schematic diagram of Chinese medicines direct and indirect regulating NF-κB pathway in UC treatment

Text mining of the figure suggests these Homo sapiens genes: TLR4, MYD88, ACE, STAT3
